PIGA: innate immunity interactions
Curated in InnateDB. Organism: Homo sapiens.

- ELANE interacts with PIGA (physical association). two hybrid, PMID 19506020